Pathway figure: Combined BRAF and HSP90 inhibition in patients with unresectable BRAF V600E mutant melanoma
Paper: Combined BRAF and HSP90 inhibition in patients with unresectable BRAF V600E mutant melanoma. Zeynep Eroglu, et al. Clin Cancer Res. 2018 Nov 15;24(22):5516-5524. PMC6195480, F4

Caption: Protein targets are grouped by pathway on a map created using GeneGO Metacore; icons in the key are derived from the GeneGO functions associated with each protein (see key). Each protein is labeled with a box showing the increase or decrease of protein expression between samples captured pre-treatment and those collected after 8 days of treatment on a red to blue scale (white indicates that little change occurred and the absence of the box indicates that the ratio could not be measured). Data are provided for patient 14 and patient 18 (both patients received 135 mg/kg XL888 and 960 mg of vemurafenib twice daily and had a partial response on treatment). Days on therapy are the total days that the patient remained on BRAF-HSP90 inhibitor therapy, although the on-treatment biopsies were done on day 8 of treatment.
